TRPM6 (transient receptor potential cation channel, subfamily M, member 6)
Signalling relations curated in SPIKE. Organism: Homo sapiens.

- Interacts with: MYH10 [PMID 18675813]; MYH9 [PMID 18675813]; MYH14 [PMID 18675813]